iIS312_Epimastigote: *Pyruvate metabolism
Organism: Trypanosoma cruzi Dm28c
2 reactions and 1 gene.

1. Acetyl CoA synthetase (ACSm), EC 6.2.1.1
   Acetate + ATP C10H12N5O13P3 + CoA -> Acetyl-CoA + AMP + Diphosphate  (mitochondria)
   Genes: TCDM_08350

2. Acetate-CoA ligase (AMP-forming) (ACCOALm), EC 6.2.1.17
   ATP C10H12N5O13P3 + CoA + Propionate (n-C3:0) -> AMP + Propanoyl-CoA + Diphosphate  (mitochondria)
   Genes: TCDM_08350